CXCL9 (chemokine (C-X-C motif) ligand 9)
Signalling relations curated in SPIKE. Organism: Homo sapiens.

- Upstream: IRF3 regulates (effect not stated) CXCL9 by indirect. Extracted automatically from Kegg XML filespath:hsa04620
- Upstream: STAT1 regulates (effect not stated) CXCL9 by indirect. Extracted automatically from Kegg XML filespath:hsa04620
- Downstream: CXCL9 activates (+) CXCR3 by physical interaction [Weng 1998, PMID 9660793]
- Interacts with: DPP4 [PMID 18275857]